Organism: Polaromonas naphthalenivorans CJ2
Source: RegPrecise 3
Regulator type: Transcription factor
Size: 1 genes in 1 operons
Method: comparative genomics reconstruction; positions are relative to the first gene's start codon

Regulated operons:
- gudD. Site: AAATGTTACCGATAACATTG at -93 (score 5.7). Genes: gudD (Pnap_1130): Glucarate dehydratase (EC 4.2.1.40).

Regulon: GudR regulon
Biological process: Glucarate utilization
Regulator family: LacI
Regulator locus tag: Pnap_1131
Regulog: GudR - Comamonadaceae
